# Gasdermin Superfamily (Transporter Classification Database)

Two families in TCDB include homologous gasdermins, those in eukaryotes (1.C.123) and those in prokaryotes (1.C.137). Both are very diverse in sequence.
1.C.123 - The Pore-forming Gasdermin (Gasdermin) Family
1.C.137 - The Bacterial Gasdermin (B-Gas) Family